Glycine biosynthesis in Yersinia pestis bv. Antiqua (strain Angola)

Class: Amino-acid biosynthesis

Sub-pathway: glycine from L-serine
Step 1 of 1: Serine hydroxymethyltransferase, gene glyA (YpAngola_A0445), UniProt A9R8C1, EC 2.1.2.1
  (6R)-5,10-methylene-5,6,7,8-tetrahydrofolate + glycine + H2O = (6S)-5,6,7,8-tetrahydrofolate + L-serine [RHEA:15481]
  Cofactors: pyridoxal 5'-phosphate
  Location: Cytoplasm
  Evidence for the pathway: by sequence model
